Ortholog: M-phase inducer phosphatase 3
KEGG ortholog K05867
Symbol: CDC25C
EC: 3.1.3.48

Pathways:
Cell cycle (map04110)
Oocyte meiosis (map04114)
Progesterone-mediated oocyte maturation (map04914)
Human immunodeficiency virus 1 infection (map05170)
MicroRNAs in cancer (map05206)

Functional classification:
KEGG Orthology (KO) > Brite Hierarchies > Protein families: metabolism > Protein phosphatases and associated proteins
KEGG Orthology (KO) > Brite Hierarchies > Protein families: genetic information processing > Chromosome and associated proteins
KEGG Orthology (KO) > Brite Hierarchies > Protein families: genetic information processing > DNA repair and recombination proteins
Enzymes > 3. Hydrolases > 3.1  Acting on ester bonds > 3.1.3  Phosphoric-monoester hydrolases > 3.1.3.48  protein-tyrosine-phosphatase
Protein phosphatases and associated proteins > Protein serine/threonine phosphatases > Phosphoprotein phosphatases (PPPs) > Protein phosphatase-1 > PP1-interacting proteins (PIPs)
Protein phosphatases and associated proteins > Protein tyrosine phosphatases (PTPs) > Class III PTPs > CDC25s
Chromosome and associated proteins > Eukaryotic type > Centrosome formation proteins > Centrosome duplication proteins > Other centrosome duplication proteins
DNA repair and recombination proteins > Eukaryotic type > Check point factors > Other check point factors

Genes in model organisms:
Homo sapiens (human): CDC25C
Mus musculus (house mouse): Cdc25c
Rattus norvegicus (rat): Cdc25c

Cross-references:
GO: 0004725

References:
Sadhu K et al. Human homolog of fission yeast cdc25 mitotic inducer is predominantly expressed in G2. Proc Natl Acad Sci U S A 87:5139-43 (1990) PMID:2195549
Strausfeld U et al. Activation of p34cdc2 protein kinase by microinjection of human cdc25C into mammalian cells. Requirement for prior phosphorylation of cdc25C by p34cdc2 on sites phosphorylated at mitosis. J Biol Chem 269:5989-6000 (1994) PMID:8119945
